Reduced, Luteinizing hormone (LH), plasma
Key event 690, AOP-Wiki

Level of organisation: Tissue
Organ: blood plasma
Component: object Luteinizing hormone (CHEBI:81568), action decreased
Upstream events: Reduced, Gonadotropin releasing hormone, hypothalamus
Downstream events: Reduced, Maturation inducing steroid, plasma

Part of:
- Cyclooxygenase inhibition leading to reproductive dysfunction via interference with meiotic prophase I /metaphase I transition (AOP 102, as key event)
- Cyclooxygenase inhibition leading to reproductive dysfunction via interference with spindle assembly checkpoint (AOP 103, as key event)